Reaction: (5Z,13E)-(15S)-9alpha,11alpha-epidioxy-15-hydroxyprosta-5,13-dienoate 6-isomerase
KEGG reaction R02267

Equation:
Prostaglandin H2 <=> Prostaglandin I2

Compounds:
- Prostaglandin H2 (C00427, C20H32O5)
- Prostaglandin I2 (C01312, C20H32O5)

Substrate-product pairs:
- Prostaglandin H2 / Prostaglandin I2 (RC00673)

Pathways:
- Arachidonic acid metabolism (map00590)
- Metabolic pathways (map01100)

Enzymes:
- prostaglandin-I synthase (EC 5.3.99.4)

Orthologs:
- prostacyclin synthase (PTGIS, CYP8A, K01831): human PTGIS

Cross-references:
- RHEA: 23583
